hsa-miR-522-3p
Homo sapiens, miRTarBase

Content: experimentally tested microRNA to target interactions; genes are those of the organism named

Repressed targets with strong evidence (4):
- DENND2D (DENN domain containing 2D): Luciferase reporter assay, qRT-PCR, Western blot; PMID 26783084
- E2F2 (E2F transcription factor 2): Luciferase reporter assay, qRT-PCR, Western blotting (site GUCUCCACUGGGCUGCCAUUUA); PMID 33028939
- FXN (frataxin): Luciferase reporter assay; PMID 23382970
- PTGR1 (prostaglandin reductase 1): Luciferase reporter assay, Western blot; PMID 28088550

Tested and not found to be a functional target (1):
- SOX2 (SRY-box transcription factor 2): Luciferase reporter assay, Western blot; PMID 21304604

Weak evidence from HITS-CLIP, PMID 19536157 (4):
PRRC1, CAPRIN1, COBLL1, VIL1

Weak evidence from HITS-CLIP, PMID 23313552 (12):
- APP (amyloid beta precursor protein)
- BCAR1 (BCAR1 scaffold protein, Cas family member)
- CARD8 (caspase recruitment domain family member 8)
- DCTN6 (dynactin subunit 6)
- DNAJC28 (DnaJ heat shock protein family (Hsp40) member C28)
- MON2 (MON2 regulator of endosome-to-Golgi trafficking)
- RPF2 (ribosome production factor 2 homolog)
- RSRC1 (arginine and serine rich coiled-coil 1)
- RTN3 (reticulon 3)
- SPIN4 (spindlin family member 4)
- TOR1AIP1 (torsin 1A interacting protein 1)
- ZNF185 (zinc finger protein 185 with LIM domain)

Weak evidence from HITS-CLIP, PMID 23824327 (4):
- F11R (F11 receptor)
- KLHL25 (kelch like family member 25)
- LCTL (lactase like)
- TMEM59 (transmembrane protein 59)

Weak evidence from HITS-CLIP, PMID 27418678 (2):
- RAB3IP (RAB3A interacting protein)
- FFAR2 (free fatty acid receptor 2)

Weak evidence from PAR-CLIP, PMID 20371350 (7):
QSER1, SLC23A1, PHAX, SSBP4, CTDSP1, FZD1, SCML2

Weak evidence from PAR-CLIP, PMID 21572407 (23):
AKAP1, ANXA5, BZW1, CCDC127, CCSER2, EGLN1, EVI5L, FEM1B, GGA3, IGF1R, KLHL15, MOAP1, NETO2, NUCLEOLIN, PPP2CA, RREB1, SEC63, SPCS3, SYNM, TPD52, YARS1, ZNF275, ZNF850

Weak evidence from PAR-CLIP, PMID 22012620 (10):
- FAT3 (FAT atypical cadherin 3)
- FRK (fyn related Src family tyrosine kinase)
- GPATCH11 (G-patch domain containing 11)
- LDHD (lactate dehydrogenase D)
- MDM2 (MDM2 proto-oncogene)
- MKKS (MKKS centrosomal shuttling protein)
- PFN1 (profilin 1)
- SRARP (steroid receptor associated and regulated protein)
- TAF1D (TATA-box binding protein associated factor, RNA polymerase I subunit D)
- ZNF256 (zinc finger protein 256)

Weak evidence from PAR-CLIP, PMID 22100165 (3):
- NDNF (neuron derived neurotrophic factor)
- NYAP2 (neuronal tyrosine-phosphorylated phosphoinositide-3-kinase adaptor 2)
- SLC35A1 (solute carrier family 35 member A1)

Weak evidence from PAR-CLIP, PMID 22291592 (1):
- ELAVL1 (ELAV like RNA binding protein 1)

Weak evidence from PAR-CLIP, PMID 23446348 (11):
- CREBRF (CREB3 regulatory factor)
- CSTF1 (cleavage stimulation factor subunit 1)
- DCTN4 (dynactin subunit 4)
- DYRK1A (dual specificity tyrosine phosphorylation regulated kinase 1A)
- E2F3 (E2F transcription factor 3)
- JMY (junction mediating and regulatory protein, p53 cofactor)
- MOB1B (MOB kinase activator 1B)
- ODF2L (outer dense fiber of sperm tails 2 like)
- SHMT1 (serine hydroxymethyltransferase 1)
- TOR1B (torsin family 1 member B)
- UBE2N (ubiquitin conjugating enzyme E2 N)

Weak evidence from PAR-CLIP, PMID 23592263 (19):
- CHML (CHM like Rab escort protein)
- CPS1 (carbamoyl-phosphate synthase 1)
- DHX33 (DEAH-box helicase 33)
- FEM1C (fem-1 homolog C)
- FHIP2A (FHF complex subunit HOOK interacting protein 2A)
- FIGN (fidgetin, microtubule severing factor)
- LHPP (phospholysine phosphohistidine inorganic pyrophosphate phosphatase)
- MEF2D (myocyte enhancer factor 2D)
- MORF4L2 (mortality factor 4 like 2)
- PCSK2 (proprotein convertase subtilisin/kexin type 2)
- PSMA7 (proteasome 20S subunit alpha 7)
- SLC39A9 (solute carrier family 39 member 9)
- SMKR1 (small lysine rich protein 1)
- SPNS1 (SPNS lysolipid transporter 1, lysophospholipid)
- TMBIM4 (transmembrane BAX inhibitor motif containing 4)
- TXLNA (taxilin alpha)
- ZNF12 (zinc finger protein 12)
- ZNF460 (zinc finger protein 460)
- ZNF85 (zinc finger protein 85)

Weak evidence from PAR-CLIP, PMID 24398324 (4):
PLEKHF2, ZNF606, PARD6B, GRB2

Weak evidence from PAR-CLIP, PMID 26701625 (3):
- CLDN4 (claudin 4)
- LMNB2 (lamin B2)
- TNPO2 (transportin 2)

Weak evidence from PAR-CLIP, PMID 27292025 (8):
- PLAGL2 (PLAG1 like zinc finger 2)
- RNF40 (ring finger protein 40)
- DNAJB4 (DnaJ heat shock protein family (Hsp40) member B4)
- FOXK2 (forkhead box K2)
- CAMK2N1 (calcium/calmodulin dependent protein kinase II inhibitor 1)
- IFNLR1 (interferon lambda receptor 1)
- YWHAZ (tyrosine 3-monooxygenase/tryptophan 5-monooxygenase activation protein zeta)
- H2BC7 (H2B clustered histone 7)
